Automatic matches of the figure's words to Homo sapiens gene names (unchecked): PDC, ACCS, ERF

Caption: The proposed model of the pathways involved in Musa acuminata under waterlogging stress. Arrows indicate the activation of the pathway, while blunt end arrows indicate inhibition of the pathway. The dashed line indicates partial activation of the NERP pathway, leading to the partial inhibition of ERFVII TFs. The question mark indicates an unknown EIN3/EIL independent pathway that activates ERF genes. [ABA, abscisic acid; ABA 8′OH, abscisic acid 8′ hydroxylase; ACCO, 1-aminocyclopropane-1-carboxylic acid oxidase; ACCS, 1-aminocyclopropane-1-carboxylic acid synthase; Aldo, aldolase; ERF, ethylene response factor; GA, gibberellic acid; H2O2, hydrogen peroxide; HK, hexokinase; NERP, N-end rule pathway; PDC, pyruvate decarboxylase; PFK, phosphofructokinase; SOD, superoxide dismutase; TCA, tricarboxylic acid].
Paper: Waterlogging Stress Induces Antioxidant Defense Responses, Aerenchyma Formation and Alters Metabolisms of Banana Plants. Ee Yang Teoh, et al. Plants (Basel). 2022 Aug;11(15):2052. PMC9370344, F10
Pathway figure: Waterlogging Stress Induces Antioxidant Defense Responses, Aerenchyma Formation and Alters Metabolisms of Banana Plants
